Organism: Pseudomonas aeruginosa PAO1
Source: PAMDB

Proteins:
CDP-diacylglycerol--glycerol-3-phosphate 3-phosphatidyltransferase (pgsA, PA2584); Phosphatidylglycerophosphatase A (pgpA, PA4050); Cardiolipin synthase (cls, PA5394)

Metabolites:
H2O; phosphate; sn-glycerol+3-phosphate; CMP; H+

Pathway: cardiolipin biosynthesis II (PWY-5269)